lactaldehyde reductase
KEGG ortholog K00048
Symbol: fucO
EC: 1.1.1.77

Reactions catalysed:
Ethylene glycol + NAD+ <=> Glycolaldehyde + NADH + H+ (R01781)
Propane-1,2-diol + NAD+ <=> (S)-Lactaldehyde + NADH + H+ (R02257)

Pathways:
Glyoxylate and dicarboxylate metabolism (map00630)
Propanoate metabolism (map00640)
Metabolic pathways (map01100)
Microbial metabolism in diverse environments (map01120)

Functional classification:
Enzymes > 1. Oxidoreductases > 1.1  Acting on the CH-OH group of donors > 1.1.1  With NAD+ or NADP+ as acceptor > 1.1.1.77  lactaldehyde reductase

Genes in model organisms:
Escherichia coli K-12 MG1655: fucO

Cross-references:
COG: COG1454
GO: 0008912

References:
Chen YM et al. Constitutive activation of the fucAO operon and silencing of the divergently transcribed fucPIK operon by an IS5 element in Escherichia coli mutants selected  for growth on L-1,2-propanediol. J Bacteriol 171:6097-105 (1989) PMID:2553671
